Relations of Homo sapiens SLC25A21 in Comparative Toxicogenomics Database, through Pathway Commons
Gene-to-gene relations here were derived automatically, often by joining two papers through a shared chemical. They need not mean that one gene acts on the other.

SLC25A21 has its expression controlled by NOG [PMID 27188386].
SLC25A21 is affected by 17beta-estradiol [PMID 31614463]; Bisphenol B [PMID 32387340]; N-Nitrosopyrrolidine [PMID 32234424]; O-methyleugenol [PMID 32234424]; aflatoxin B1 [PMID 20106945, 21632981, 22100608, 27153756, 32234424]; aldehyde [PMID 25014914]; belinostat [PMID 27188386]; benzo[a]pyrene [PMID 20106945, 21632981, 21871943, 22300585, 22316170, 32234424]; bisphenol A [PMID 25181051, 31601247, 32387340]; butanal [PMID 26079696]; dorsomorphin [PMID 27188386]; entinostat [PMID 27188386]; fulvestrant [PMID 31601247]; irinotecan [PMID 18927307]; pentanal [PMID 26079696]; propanal [PMID 26079696]; quercetin [PMID 21632981]; sunitinib [PMID 31533062]; thimerosal [PMID 27188386]; urethane [PMID 28818685]; valproic acid [PMID 24383497, 25979313, 26272509, 27188386, 28001369]; zidovudine [PMID 24292225].